Arsenic (part 6 of 8)
Mus musculus, Comparative Toxicogenomics Database, MeSH D001151

- [sodium arsenite results in increased abundance of Arsenic] which affects creatinine metabolic process, in Urine (PMID 37879473)
- [[sodium arsenite results in increased abundance of Arsenic] which affects creatinine metabolic process] which results in increased abundance of Creatinine, in Serum (PMID 37879473)
- [[sodium arsenite results in increased abundance of Arsenic] which affects creatinine metabolic process] which results in increased abundance of Creatinine, in Urine (PMID 37879473)
- Sodium Selenite inhibits the reaction [[[Cadmium co-treated with Arsenic co-treated with Mercury co-treated with Diclofenac co-treated with flumequine] affects creatinine metabolic process] which results in increased abundance of Creatinine], in Plasma (PMID 38945390)
- [Arsenic co-treated with Fluorides] affects cysteine metabolic process, in Liver (PMID 38676876)
- [[Arsenic co-treated with Fluorides] affects cysteine metabolic process] which results in increased abundance of Cysteine, in Liver (PMID 38676876)
- [sodium arsenite results in increased abundance of Arsenic] which affects dendritic cell homeostasis, in Lung (PMID 30889423)
- [sodium arsenite results in increased abundance of Arsenic] which affects dendritic cell homeostasis, in Spleen (PMID 30889423)
- [sodium arsenite results in increased abundance of Arsenic] which results in decreased detection of mechanical stimulus involved in sensory perception of pain, in Foot (PMID 33739591)
- [Arsenic co-treated with Fluorides] results in increased detection of oxidative stress, in Liver (PMID 38676876)
- [[Arsenic co-treated with Fluorides] results in increased detection of oxidative stress] which results in decreased abundance of Glutathione, in Liver (PMID 38676876)
- [[Arsenic co-treated with Fluorides] results in increased detection of oxidative stress] which results in increased abundance of 4-hydroxy-2-nonenal, in Liver (PMID 38676876)
- [[Arsenic co-treated with Fluorides] results in increased detection of oxidative stress] which results in increased protein modification process, in Liver (PMID 38676876)
- [[[Arsenic co-treated with Fluorides] results in increased detection of oxidative stress] which results in increased protein modification process] which results in increased abundance of 4-hydroxy-2-nonenal, in Liver (PMID 38676876)
- Arsenic results in increased detection of oxidative stress, in Liver (PMID 35821281)
- Arsenic results in increased detection of oxidative stress, in Intestine, Large (PMID 31309260)
- Arsenic results in increased detection of oxidative stress, in Testis (PMID 37084658)
- [Arsenic results in increased detection of oxidative stress] which results in decreased superoxide dismutase activity, in Testis (PMID 37084658)
- [Arsenic results in increased detection of oxidative stress] which results in increased abundance of 2',7'-dichlorofluorescein, in Intestine, Large (PMID 31309260)
- [Arsenic results in increased detection of oxidative stress] which results in increased abundance of Glutathione, in Testis (PMID 37084658)
- [Arsenic results in increased detection of oxidative stress] which results in increased abundance of Malondialdehyde, in Liver (PMID 35821281)
- [Arsenic results in increased detection of oxidative stress] which results in increased abundance of Malondialdehyde, in Testis (PMID 37084658)
- [Arsenic results in increased detection of oxidative stress] which results in increased oxidation of 2,7-dihydrodichlorofluorescein diacetate, in Intestine, Large (PMID 31309260)
- ferulic acid inhibits the reaction [[[sodium arsenite results in increased abundance of Arsenic] which results in increased detection of oxidative stress] which results in decreased abundance of Glutathione], in Colon (PMID 38881217)
- ferulic acid inhibits the reaction [[[sodium arsenite results in increased abundance of Arsenic] which results in increased detection of oxidative stress] which results in decreased superoxide dismutase activity], in Colon (PMID 38881217)
- ferulic acid inhibits the reaction [[[sodium arsenite results in increased abundance of Arsenic] which results in increased detection of oxidative stress] which results in increased abundance of Malondialdehyde], in Colon (PMID 38881217)
- Metformin inhibits the reaction [[[sodium arsenate results in increased abundance of Arsenic] which results in increased detection of oxidative stress] which results in decreased abundance of Glutathione] (PMID 37759824)
- P5091 promotes the reaction [[Arsenic results in increased detection of oxidative stress] which results in increased abundance of Malondialdehyde], in Liver (PMID 35821281)
- Resveratrol inhibits the reaction [[[sodium arsenate results in increased abundance of Arsenic] which results in increased detection of oxidative stress] which results in decreased abundance of Glutathione] (PMID 37759824)
- [sodium arsenate results in increased abundance of Arsenic] which results in increased detection of oxidative stress (PMID 37759824)
- [[sodium arsenate results in increased abundance of Arsenic] which results in increased detection of oxidative stress] which results in decreased abundance of Glutathione (PMID 37759824)
- [sodium arsenite results in increased abundance of Arsenic] which results in increased detection of oxidative stress, in Colon (PMID 38881217)
- [[sodium arsenite results in increased abundance of Arsenic] which results in increased detection of oxidative stress] which results in decreased abundance of Glutathione, in Colon (PMID 38881217)
- [[sodium arsenite results in increased abundance of Arsenic] which results in increased detection of oxidative stress] which results in decreased superoxide dismutase activity, in Colon (PMID 38881217)
- [[sodium arsenite results in increased abundance of Arsenic] which results in increased detection of oxidative stress] which results in increased abundance of Malondialdehyde, in Colon (PMID 38881217)
- [baicalin results in increased detoxification of arsenic-containing substance] which results in decreased abundance of Arsenic, in Liver (PMID 35088608)
- [sodium arsenite results in increased abundance of Arsenic] which results in increased DNA modification, in Urine (PMID 36689145)
- [[sodium arsenite results in increased abundance of Arsenic] which results in increased DNA modification] which results in increased abundance of 8-Hydroxy-2'-Deoxyguanosine, in Urine (PMID 36689145)
- [sodium arsenite results in increased abundance of Arsenic] which results in decreased DNA replication, in Leydig Cells, Cell Line (PMID 35714946)
- [sodium arsenite results in increased abundance of Arsenic] which results in decreased DNA replication, in Sertoli Cells, Cell Line (PMID 35714946)
- Arsenic promotes the reaction [Dietary Fats affects drinking behavior] (PMID 29741077)
- Arsenic affects endoplasmic reticulum organization, in Liver, Endoplasmic Reticulum (PMID 39317010)
- ferulic acid inhibits the reaction [[sodium arsenite results in increased abundance of Arsenic] which results in decreased epithelial cell-cell adhesion], in Colon, Mucous Membrane (PMID 38881217)
- [sodium arsenite results in increased abundance of Arsenic] which results in decreased epithelial cell-cell adhesion, in Colon, Mucous Membrane (PMID 38881217)
- Arsenic inhibits the reaction [[EPO protein co-treated with KITL protein] results in increased erythrocyte differentiation], in Bone Marrow Cells (PMID 33149232)
- [Arsenic inhibits the reaction [[EPO protein co-treated with KITL protein] results in increased erythrocyte differentiation]] which results in decreased megakaryocyte differentiation, in Bone Marrow Cells (PMID 33149232)
- Arsenic results in decreased erythrocyte differentiation, in Bone Marrow, Erythroid Cells (PMID 33149232)
- Arsenic affects establishment of Sertoli cell barrier, in Blood-Testis Barrier (PMID 37084658)
- [[sodium arsenite results in increased abundance of Arsenic] which affects exocytosis] which affects paracrine signaling, in Muscle, Skeletal, Cells, Cultured, Extracellular Vesicles (PMID 37527016)
- Arsenic affects fatty acid metabolic process, in Feces (PMID 39317010)
- [Arsenic affects fatty acid metabolic process] which results in decreased abundance of Butyric Acid, in Feces (PMID 39317010)
- [Arsenic affects fatty acid metabolic process] which results in decreased abundance of isovaleric acid, in Feces (PMID 39317010)
- [Arsenic affects fatty acid metabolic process] which results in increased abundance of Acetic Acid, in Feces (PMID 39317010)
- [Arsenic affects fatty acid metabolic process] which results in increased abundance of Fatty Acids, Volatile, in Feces (PMID 39317010)
- [Arsenic affects fatty acid metabolic process] which results in increased abundance of n-pentanoic acid, in Feces (PMID 39317010)
- Arsenic results in decreased glucose import in response to insulin stimulus, in Adipose Tissue, White, Adipocytes, Cells, Cultured (PMID 39098089)
- [Arsenic affects glucose metabolic process] which results in increased abundance of Blood Glucose, in Serum (PMID 39098089)
- [Cadmium co-treated with Arsenic co-treated with Mercury co-treated with Diclofenac co-treated with flumequine] affects glucose metabolic process, in Plasma (PMID 38945390)
- [[Cadmium co-treated with Arsenic co-treated with Mercury co-treated with Diclofenac co-treated with flumequine] affects glucose metabolic process] which results in decreased abundance of Glucose, in Plasma (PMID 38945390)
- Sodium Selenite inhibits the reaction [[[Cadmium co-treated with Arsenic co-treated with Mercury co-treated with Diclofenac co-treated with flumequine] affects glucose metabolic process] which results in decreased abundance of Glucose], in Plasma (PMID 38945390)
- Arsenic affects glutathione biosynthetic process, in Thymus Gland, Thymocytes (PMID 27289040)
- Arsenic promotes the reaction [Dietary Fats results in decreased glutathione biosynthetic process], in Lung (PMID 29741077)
- Arsenic results in decreased glutathione biosynthetic process, in Lung (PMID 29741077)
- Arsenic affects glutathione metabolic process, in Cerebral Cortex (PMID 37482551)
- Arsenic affects glutathione metabolic process, in Hippocampus (PMID 37482551)
- Arsenic affects glutathione metabolic process, in Liver (PMID 39317010)
- [Arsenic affects glutathione metabolic process] which results in decreased abundance of Glutathione, in Cerebral Cortex (PMID 37482551)
- [Arsenic affects glutathione metabolic process] which results in decreased abundance of Glutathione, in Hippocampus (PMID 37482551)
- [Arsenic affects glutathione metabolic process] which results in decreased abundance of Glutathione, in Liver (PMID 39317010)
- [Arsenic co-treated with Fluorides] affects glutathione metabolic process, in Cerebral Cortex (PMID 37482551)
- [Arsenic co-treated with Fluorides] affects glutathione metabolic process, in Hippocampus (PMID 37482551)
- [[Arsenic co-treated with Fluorides] affects glutathione metabolic process] which results in decreased abundance of Glutathione, in Cerebral Cortex (PMID 37482551)
- [[Arsenic co-treated with Fluorides] affects glutathione metabolic process] which results in decreased abundance of Glutathione, in Hippocampus (PMID 37482551)
- epigallocatechin gallate inhibits the reaction [[[sodium arsenite results in increased abundance of Arsenic] which affects glutathione metabolic process] which results in decreased abundance of Glutathione], in Liver (PMID 31350662)
- epigallocatechin gallate inhibits the reaction [[[sodium arsenite results in increased abundance of Arsenic] which affects glutathione metabolic process] which results in decreased abundance of Glutathione], in Kidney (PMID 31350662)
- ferulic acid inhibits the reaction [[[sodium arsenite results in increased abundance of Arsenic] which affects glutathione metabolic process] which results in decreased abundance of Glutathione], in Colon (PMID 38881217)
- Phloretin inhibits the reaction [[[sodium arsenite results in increased abundance of Arsenic] which affects glutathione metabolic process] which results in decreased abundance of Glutathione], in Lung (PMID 33410021)
- salvianolic acid A inhibits the reaction [[[sodium arsenite results in increased abundance of Arsenic] which affects glutathione metabolic process] which results in decreased abundance of Glutathione], in Tissues (PMID 37879473)
- [sodium arsenite results in increased abundance of Arsenic] which affects glutathione metabolic process, in Lung (PMID 33410021)
- [sodium arsenite results in increased abundance of Arsenic] which affects glutathione metabolic process, in Liver (PMID 31350662)
- [sodium arsenite results in increased abundance of Arsenic] which affects glutathione metabolic process, in Kidney (PMID 31350662)
- [sodium arsenite results in increased abundance of Arsenic] which affects glutathione metabolic process, in Colon (PMID 38881217)
- [sodium arsenite results in increased abundance of Arsenic] which affects glutathione metabolic process, in Tissues (PMID 37879473)
- [[sodium arsenite results in increased abundance of Arsenic] which affects glutathione metabolic process] which results in decreased abundance of Glutathione, in Lung (PMID 33410021)
- [[sodium arsenite results in increased abundance of Arsenic] which affects glutathione metabolic process] which results in decreased abundance of Glutathione, in Liver (PMID 31350662)
- [[sodium arsenite results in increased abundance of Arsenic] which affects glutathione metabolic process] which results in decreased abundance of Glutathione, in Kidney (PMID 31350662)
- [[sodium arsenite results in increased abundance of Arsenic] which affects glutathione metabolic process] which results in decreased abundance of Glutathione, in Colon (PMID 38881217)
- [[sodium arsenite results in increased abundance of Arsenic] which affects glutathione metabolic process] which results in decreased abundance of Glutathione, in Tissues (PMID 37879473)
- [[sodium arsenite results in increased abundance of Arsenic] which co-treated with biochanin A] affects glutathione metabolic process, in Kidney (PMID 33410021)
- [[sodium arsenite results in increased abundance of Arsenic] which co-treated with biochanin A] affects glutathione metabolic process, in Liver (PMID 33410021)
- [[sodium arsenite results in increased abundance of Arsenic] which co-treated with biochanin A] affects glutathione metabolic process, in Brain (PMID 33410021)
- [[[sodium arsenite results in increased abundance of Arsenic] which co-treated with biochanin A] affects glutathione metabolic process] which affects the abundance of Glutathione, in Liver (PMID 33410021)
- [[[sodium arsenite results in increased abundance of Arsenic] which co-treated with biochanin A] affects glutathione metabolic process] which results in increased abundance of Glutathione, in Kidney (PMID 33410021)
- [[[sodium arsenite results in increased abundance of Arsenic] which co-treated with biochanin A] affects glutathione metabolic process] which results in increased abundance of Glutathione, in Brain (PMID 33410021)
- [[sodium arsenite results in increased abundance of Arsenic] which co-treated with epigallocatechin gallate] affects glutathione metabolic process, in Liver (PMID 33410021)
- [[sodium arsenite results in increased abundance of Arsenic] which co-treated with epigallocatechin gallate] affects glutathione metabolic process, in Kidney (PMID 33410021)
- [[sodium arsenite results in increased abundance of Arsenic] which co-treated with epigallocatechin gallate] affects glutathione metabolic process, in Testis (PMID 33410021)
- [[sodium arsenite results in increased abundance of Arsenic] which co-treated with epigallocatechin gallate] affects glutathione metabolic process, in Brain (PMID 33410021)
- [[[sodium arsenite results in increased abundance of Arsenic] which co-treated with epigallocatechin gallate] affects glutathione metabolic process] which results in increased abundance of Glutathione, in Liver (PMID 33410021)
- [[[sodium arsenite results in increased abundance of Arsenic] which co-treated with epigallocatechin gallate] affects glutathione metabolic process] which results in increased abundance of Glutathione, in Kidney (PMID 33410021)
- [[[sodium arsenite results in increased abundance of Arsenic] which co-treated with epigallocatechin gallate] affects glutathione metabolic process] which results in increased abundance of Glutathione, in Testis (PMID 33410021)
- [[[sodium arsenite results in increased abundance of Arsenic] which co-treated with epigallocatechin gallate] affects glutathione metabolic process] which results in increased abundance of Glutathione, in Brain (PMID 33410021)
- [[sodium arsenite results in increased abundance of Arsenic] which co-treated with Phloretin] affects glutathione metabolic process, in Kidney (PMID 33410021)
- [[sodium arsenite results in increased abundance of Arsenic] which co-treated with Phloretin] affects glutathione metabolic process, in Brain (PMID 33410021)
- [[[sodium arsenite results in increased abundance of Arsenic] which co-treated with Phloretin] affects glutathione metabolic process] which affects the abundance of Glutathione, in Kidney (PMID 33410021)
- [[[sodium arsenite results in increased abundance of Arsenic] which co-treated with Phloretin] affects glutathione metabolic process] which results in increased abundance of Glutathione, in Brain (PMID 33410021)
- [Cadmium co-treated with Arsenic co-treated with Mercury co-treated with Diclofenac co-treated with flumequine] results in decreased glutathione peroxidase activity, in Liver (PMID 38945390)
- Glutathione inhibits the reaction [[sodium arsenite results in increased abundance of Arsenic] which results in decreased glutathione peroxidase activity], in Serum (PMID 36689145)
- [sodium arsenite results in increased abundance of Arsenic] promotes the reaction [[Sodium Fluoride results in increased abundance of Fluorides] which results in decreased glutathione peroxidase activity], in Leydig Cells, Cell Line (PMID 35714946)
- [sodium arsenite results in increased abundance of Arsenic] promotes the reaction [[Sodium Fluoride results in increased abundance of Fluorides] which results in decreased glutathione peroxidase activity], in Sertoli Cells, Cell Line (PMID 35714946)
- [sodium arsenite results in increased abundance of Arsenic] which results in decreased glutathione peroxidase activity, in Leydig Cells, Cell Line (PMID 35714946)
- [sodium arsenite results in increased abundance of Arsenic] which results in decreased glutathione peroxidase activity, in Sertoli Cells, Cell Line (PMID 35714946)
- [sodium arsenite results in increased abundance of Arsenic] which results in decreased glutathione peroxidase activity, in Serum (PMID 36689145)
- [Sodium Fluoride results in increased abundance of Fluorides] promotes the reaction [[sodium arsenite results in increased abundance of Arsenic] which results in decreased glutathione peroxidase activity], in Leydig Cells, Cell Line (PMID 35714946)
- [Sodium Fluoride results in increased abundance of Fluorides] promotes the reaction [[sodium arsenite results in increased abundance of Arsenic] which results in decreased glutathione peroxidase activity], in Sertoli Cells, Cell Line (PMID 35714946)
- [Sodium Selenite co-treated with Cadmium co-treated with Arsenic co-treated with Mercury co-treated with Diclofenac co-treated with flumequine] results in decreased glutathione peroxidase activity, in Liver (PMID 38945390)
- biochanin A inhibits the reaction [[sodium arsenite results in increased abundance of Arsenic] which results in decreased glutathione transferase activity], in Kidney (PMID 33410021)
- epigallocatechin gallate inhibits the reaction [[sodium arsenite results in increased abundance of Arsenic] which results in decreased glutathione transferase activity], in Kidney (PMID 31350662, 33410021)
- epigallocatechin gallate inhibits the reaction [[sodium arsenite results in increased abundance of Arsenic] which results in decreased glutathione transferase activity], in Liver (PMID 31350662)
- Phloretin inhibits the reaction [[sodium arsenite results in increased abundance of Arsenic] which results in decreased glutathione transferase activity], in Kidney (PMID 33410021)
- [[sodium arsenite results in increased abundance of Arsenic] which co-treated with biochanin A] results in increased glutathione transferase activity, in Lung (PMID 33410021)
- [[sodium arsenite results in increased abundance of Arsenic] which co-treated with biochanin A] results in increased glutathione transferase activity, in Brain (PMID 33410021)
- [[sodium arsenite results in increased abundance of Arsenic] which co-treated with epigallocatechin gallate] results in increased glutathione transferase activity, in Liver (PMID 33410021)
- [[sodium arsenite results in increased abundance of Arsenic] which co-treated with epigallocatechin gallate] results in increased glutathione transferase activity, in Lung (PMID 33410021)
- [[sodium arsenite results in increased abundance of Arsenic] which co-treated with epigallocatechin gallate] results in increased glutathione transferase activity, in Testis (PMID 33410021)
- [[sodium arsenite results in increased abundance of Arsenic] which co-treated with epigallocatechin gallate] results in increased glutathione transferase activity, in Brain (PMID 33410021)
- [[sodium arsenite results in increased abundance of Arsenic] which co-treated with Phloretin] results in increased glutathione transferase activity, in Liver (PMID 33410021)
- [[sodium arsenite results in increased abundance of Arsenic] which co-treated with Phloretin] results in increased glutathione transferase activity, in Lung (PMID 33410021)
- [sodium arsenite results in increased abundance of Arsenic] which results in decreased glutathione transferase activity, in Kidney (PMID 31350662, 33410021)
- [sodium arsenite results in increased abundance of Arsenic] which results in decreased glutathione transferase activity, in Liver (PMID 31350662)
- [Cadmium co-treated with Arsenic co-treated with Mercury co-treated with Diclofenac co-treated with flumequine] affects glycogen metabolic process, in Liver (PMID 38945390)
- [[Cadmium co-treated with Arsenic co-treated with Mercury co-treated with Diclofenac co-treated with flumequine] affects glycogen metabolic process] which results in decreased abundance of Glycogen, in Liver (PMID 38945390)
- Sodium Selenite inhibits the reaction [[[Cadmium co-treated with Arsenic co-treated with Mercury co-treated with Diclofenac co-treated with flumequine] affects glycogen metabolic process] which results in decreased abundance of Glycogen], in Liver (PMID 38945390)
- [Arsenic affects hemoglobin metabolic process] which results in increased abundance of Glycated Hemoglobin (PMID 37759824)
- Metformin inhibits the reaction [[[sodium arsenate results in increased abundance of Arsenic] which affects hemoglobin metabolic process] which results in increased abundance of Glycated Hemoglobin], in Blood (PMID 37759824)
- Resveratrol inhibits the reaction [[[sodium arsenate results in increased abundance of Arsenic] which affects hemoglobin metabolic process] which results in increased abundance of Glycated Hemoglobin], in Blood (PMID 37759824)
- [sodium arsenate results in increased abundance of Arsenic] which affects hemoglobin metabolic process, in Blood (PMID 37759824)
- [Cadmium co-treated with Arsenic co-treated with Mercury co-treated with Diclofenac co-treated with flumequine] affects hemopoiesis, in Bone Marrow (PMID 38945390)
- Arsenic affects heterocycle metabolic process, in Serum (PMID 37888683)
- [Arsenic affects heterocycle metabolic process] which results in increased abundance of 2,8-dihydroxyquinoline, in Serum (PMID 37888683)
- GW 4064 affects the reaction [[Arsenic affects heterocycle metabolic process] which results in increased abundance of 2,8-dihydroxyquinoline], in Serum (PMID 37888683)
- Arsenic affects histamine metabolic process, in Serum (PMID 37888683)
- [Arsenic affects histamine metabolic process] which results in increased abundance of N-acetylhistamine, in Serum (PMID 37888683)
- GW 4064 inhibits the reaction [[Arsenic affects histamine metabolic process] which results in increased abundance of N-acetylhistamine], in Serum (PMID 37888683)
- [Arsenic inhibits the reaction [EZH2 protein binds to IGF2R promoter]] which results in decreased histone H3-K27 trimethylation, in Skin (PMID 38299738)
- [Arsenic promotes the reaction [KDM6A protein binds to IGF2R promoter]] which results in increased histone H3-K4 trimethylation, in Skin (PMID 38299738)
- [[sodium arsenite results in increased abundance of Arsenic] which co-treated with Benzo(a)pyrene] results in increased histone H3-K9 dimethylation, in Lung (PMID 32062438)
- [sodium arsenite results in increased abundance of Arsenic] which affects hydrogen peroxide metabolic process, in Leydig Cells, Cell Line (PMID 35714946)
- [sodium arsenite results in increased abundance of Arsenic] which affects hydrogen peroxide metabolic process, in Sertoli Cells, Cell Line (PMID 35714946)
- [[sodium arsenite results in increased abundance of Arsenic] which affects hydrogen peroxide metabolic process] which results in increased abundance of Hydrogen Peroxide, in Leydig Cells, Cell Line (PMID 35714946)
- [[sodium arsenite results in increased abundance of Arsenic] which affects hydrogen peroxide metabolic process] which results in increased abundance of Hydrogen Peroxide, in Sertoli Cells, Cell Line (PMID 35714946)
- Arsenic affects hydrogen sulfide biosynthetic process, in Cerebral Cortex (PMID 37482551)
- Arsenic affects hydrogen sulfide biosynthetic process, in Hippocampus (PMID 37482551)
- [Arsenic affects hydrogen sulfide biosynthetic process] which affects the abundance of Hydrogen Sulfide, in Cerebral Cortex (PMID 37482551)
- [Arsenic affects hydrogen sulfide biosynthetic process] which results in decreased abundance of Hydrogen Sulfide, in Hippocampus (PMID 37482551)
- [Arsenic co-treated with Fluorides] affects hydrogen sulfide biosynthetic process, in Cerebral Cortex (PMID 37482551)
- [Arsenic co-treated with Fluorides] affects hydrogen sulfide biosynthetic process, in Hippocampus (PMID 37482551)
- [[Arsenic co-treated with Fluorides] affects hydrogen sulfide biosynthetic process] which affects the abundance of Hydrogen Sulfide, in Cerebral Cortex (PMID 37482551)
- [[Arsenic co-treated with Fluorides] affects hydrogen sulfide biosynthetic process] which results in decreased abundance of Hydrogen Sulfide, in Hippocampus (PMID 37482551)
- Arsenic affects indole metabolic process, in Serum (PMID 37888683)
- [Arsenic affects indole metabolic process] which results in increased abundance of 2-oxindole-3-acetic acid, in Serum (PMID 37888683)
- [Arsenic affects indole metabolic process] which results in increased abundance of 3-methyloxindole, in Serum (PMID 37888683)
- GW 4064 affects the reaction [[Arsenic affects indole metabolic process] which results in increased abundance of 3-methyloxindole], in Serum (PMID 37888683)
- GW 4064 inhibits the reaction [[Arsenic affects indole metabolic process] which results in increased abundance of 2-oxindole-3-acetic acid], in Serum (PMID 37888683)
- Arsenic results in increased inflammatory response, in Intestine, Large (PMID 31309260)
